Text mining of the figure suggests these Homo sapiens genes: NLRP3, STS, PYCARD, GSDMD, IL18, IL1A, IL1B

Caption: Se-DCSP inhibits pyroptosis through the NLRP3/Caspase-1/GSDMD/IL-1β/IL-18 signaling pathway. (By Figdraw)
Paper: Corn Silk Polysaccharides Before and After Selenization Reduced Calcium Oxalate Crystal-Induced HK-2 Cells Pyroptosis by Inhibiting the NLRP3-GSDMD Signaling Pathway. Jin Han, et al. J Inflamm Res. 2025;18(NA). PMC11910920, F6
Pathway figure: Se-DCSP inhibits pyroptosis through the NLRP3/Caspase-1/GSDMD/IL-1B/IL-18 signaling pathway
